SMAD3 (SMAD family member 3) (part 2 of 2)
Homo sapiens, CollecTRI2

Regulator class: DNA-binding transcription factor
Content: signed links from curated resources and from text mining of abstracts (ExTRI2); counts in brackets are statements of an increase or a decrease

Activated targets, continued:
- CASP3: ExTRI2 (4 up, 0 down); PMID 28115165, 31638256, 15107418, 24259511
- MXD1: ExTRI2, TRRUST, NTNU Curated; PMID 21345218, 18268325
- ENPP1: ExTRI2 (2 up, 0 down); PMID 25303897, 17111301
- IDO1: ExTRI2; PMID 37577144
- CDH11 (cadherin 11): ExTRI2; PMID 29269046
- MMRN1: ExTRI2; PMID 28637791
- TBR1: ExTRI2; PMID 25970785
- CDH5: ExTRI2; PMID 24356956
- CCN2: ExTRI2, TFactS, GEREDB, NTNU Curated (108 up, 9 down); PMID 19570811, 11590167, 15987746, 16469114, 19309720, 20222112, 21986102, 22329991 and 66 more
- MIR425: ExTRI2; PMID 35521597
- SOST: ExTRI2; PMID 23308287
- HOXD11: ExTRI2, NTNU Curated; PMID 24016758
- MALT1: ExTRI2; PMID 36708753
- NFATC1: ExTRI2; PMID 24221580
- VEGFA: ExTRI2, TRRUST, TFactS, GEREDB, NTNU Curated, DoRothEA_A (45 up, 3 down); PMID 11486006, 15188178, 18952601, 15629128, 15191565, 20631490, 22740248, 21057546 and 27 more
- WNT5A: ExTRI2; PMID 33167868
- PRG4 (proteoglycan 4): ExTRI2 (2 up, 0 down); PMID 34063989, 30629676, 20955806
- LAMC2: ExTRI2; PMID 12519076
- SPDEF: ExTRI2; PMID 25377551
- SMAD1: ExTRI2; PMID 22538441
- XIAP: ExTRI2, GEREDB (2 up, 1 down); PMID 16603637, 33903093, 28414818
- PHF14: ExTRI2 (3 up, 0 down); PMID 28045076
- MGMT: ExTRI2; PMID 31250154
- IGF2: ExTRI2; PMID 31588501
- NOTCH1: ExTRI2; PMID 36739740, 37119765
- EPHB1: ExTRI2; PMID 31234714
- FOXO1: ExTRI2 (4 up, 0 down); PMID 21900687, 34419603, 21964591, 28069811, 37263346
- CREB1: ExTRI2, GEREDB; PMID 17226765
- CLIC4: ExTRI2 (2 up, 0 down); PMID 35159339, 33331912
- KLF5: ExTRI2 (2 up, 0 down); PMID 28165488
- HEY1: ExTRI2, TFactS (2 up, 1 down); PMID 14739937, 14976548, 26036783
- RAB26: ExTRI2 (3 up, 0 down); PMID 35291909
- PIN1: GOA; PMID 24964035
- XYLT1: ExTRI2; PMID 21895657
- CD34: ExTRI2; PMID 31555994
- FUT7: ExTRI2; PMID 27543612
- KLF6: ExTRI2 (2 up, 0 down); PMID 23547561
- FSHR: ExTRI2, NTNU Curated (6 up, 1 down); PMID 19535790, 24979474, 23690627, 15192076
- CD79A: ExTRI2, NTNU Curated (2 up, 0 down); PMID 11385614, 10748032
- IL10: ExTRI2; PMID 21140375
- SCX: ExTRI2 (3 up, 0 down); PMID 33892176, 32484997, 36859314, 33288795
- PTHLH: ExTRI2, TRRUST, TFactS, NTNU Curated, DoRothEA_A (14 up, 0 down); PMID 24330518, 11590145, 11473361, 12628005, 26495794, 12632071, 23499802, 11964407 and 2 more
- PVT1: ExTRI2; PMID 35663842
- HPGD: ExTRI2; PMID 24837432
- TNFSF13: NTNU Curated (2 up, 0 down); PMID 21784102
- MIR200B: ExTRI2; PMID 22020340
- CHPF: ExTRI2 (3 up, 0 down); PMID 28608941
- LUM: ExTRI2 (2 up, 0 down); PMID 29750298, 14742269
- ACHE: ExTRI2, GEREDB, NTNU Curated (6 up, 0 down); PMID 19468687
- TGFBI: ExTRI2; PMID 26857144
- COL7A1 (collagen type VII alpha 1 chain): ExTRI2, TRRUST, TFactS, DoRothEA_A (3 up, 0 down); PMID 9843964, 9582342
- PTBP3: ExTRI2; PMID 35323096
- TTC3: ExTRI2 (2 up, 0 down); PMID 30696809
- SMYD2: ExTRI2 (2 up, 0 down); PMID 35759739
- STAT5A: ExTRI2; PMID 24298014
- IL17RC: ExTRI2; PMID 28217129
- COL6A1: ExTRI2, TFactS, DoRothEA_A (2 up, 0 down); PMID 11279127
- MEOX1: ExTRI2; PMID 32241049
- VASP: ExTRI2; PMID 30279729
- ABI2: ExTRI2; PMID 16488906
- FABP2: TFactS; PMID 17290010
- PANX1: ExTRI2; PMID 31666990
- SRGN: ExTRI2; PMID 28692037
- AEBP1: ExTRI2; PMID 16224064
- PDLIM5: ExTRI2; PMID 29476834
- SFN: ExTRI2 (2 up, 0 down); PMID 23375543
- RELA: ExTRI2 (2 up, 0 down); PMID 25498897
- CCND3: ExTRI2, NTNU Curated; PMID 16055503, 22644778
- LIF: ExTRI2; PMID 23891907
- ABCG1: ExTRI2; PMID 34237315
- COL6A3: ExTRI2, TFactS, DoRothEA_A (2 up, 0 down); PMID 11279127
- DDIT3: ExTRI2; PMID 31638256
- ANKRD1 (ankyrin repeat domain 1): TFactS, DoRothEA_A (2 up, 0 down); PMID 11139470
- FOS: ExTRI2, GEREDB (2 up, 0 down); PMID 9732876, 11451911, 11262418
- ACVR1: ExTRI2; PMID 35928937
- TNC: ExTRI2, TRRUST, TFactS, NTNU Curated, DoRothEA_A (13 up, 0 down); PMID 15001984, 32167224, 17967775, 29572861, 32484997, 23653374
- SEPHS1 (selenophosphate synthetase 1): ExTRI2; PMID 33622411
- IL2RA: ExTRI2 (2 up, 0 down); PMID 27482100, 25284464
- TPSAB1: ExTRI2, TFactS, GEREDB (7 up, 0 down); PMID 16730810, 14527958
- CTNND1: ExTRI2; PMID 31125560
- BRD4: ExTRI2 (2 up, 0 down); PMID 36250963
- HIRA: ExTRI2; PMID 30232404

Repressed targets (181):
- CES3: ExTRI2; PMID 23140643
- CD44: ExTRI2 (1 up, 1 down); PMID 36739740, 34504547, 27746021
- RB1: ExTRI2; PMID 16140969
- MIR4286: ExTRI2; PMID 32141990
- CEBPA: ExTRI2 (1 up, 1 down); PMID 24359396, 36045134
- IL2: ExTRI2, CytReg, NTNU Curated (2 up, 5 down); PMID 21862595, 15034041
- ESR1: ExTRI2, GEREDB (1 up, 1 down); PMID 15192076, 17951260
- STAT3: ExTRI2 (0 up, 4 down); PMID 25096061, 34820170
- BMPR2: ExTRI2, GOA (0 up, 4 down); PMID 24378993, 36569483
- SMAD6: ExTRI2 (0 up, 2 down); PMID 21295571
- MIR136: ExTRI2; PMID 25654102
- FNDC5: ExTRI2 (1 up, 12 down); PMID 31623832, 25934839, 25648888, 35708276, 36091368
- MRC1: ExTRI2; PMID 28721450
- NFIL3: ExTRI2 (0 up, 2 down); PMID 28262747, 29915022
- MIR145: ExTRI2; PMID 35896532
- DSPP: ExTRI2, TFactS, GEREDB, NTNU Curated (1 up, 6 down); PMID 12489180, 15353247, 30368846
- PSME3: ExTRI2, NTNU Curated; PMID 24157709
- ACE: ExTRI2; PMID 35463747
- CCL17: ExTRI2; PMID 12615364
- ACOX1: ExTRI2; PMID 36521562
- SFTPB: ExTRI2, NTNU Curated (0 up, 7 down); PMID 12161428, 18003659
- CDK2: ExTRI2; PMID 27470679
- LGALS3: ExTRI2 (0 up, 2 down); PMID 26639428
- ANO1 (anoctamin 1): ExTRI2 (1 up, 1 down); PMID 25268501, 30144053
- PPARG: ExTRI2, GEREDB, NTNU Curated (2 up, 9 down); PMID 12524424, 12457461, 21836474, 21926264, 27941310, 22997505, 23449528, 28100650 and 5 more
- PEX13: ExTRI2; PMID 36521562
- BGLAP (bone gamma-carboxyglutamate protein): ExTRI2, HTRI, TRRUST, TFactS, NTNU Curated, DoRothEA_A (2 up, 2 down); PMID 11278818, 11331591
- SLC7A11: ExTRI2 (0 up, 2 down); PMID 32471991, 34326372
- SGCA (sarcoglycan alpha): GEREDB, NTNU Curated (1 up, 2 down); PMID 19729026
- PFKP: ExTRI2; PMID 36536346, 28467929
- STAT4: GEREDB; PMID 18804287
- CPT1B: ExTRI2; PMID 36002433
- SERPINA3: ExTRI2; PMID 25236373
- MMP1: ExTRI2, TFactS, NTNU Curated (2 up, 4 down); PMID 10995748, 11502752, 22716253, 16407850
- TNF: ExTRI2, GEREDB (5 up, 6 down); PMID 18804287, 24075100, 17920684, 35939944, 28721450, 20231525, 25878593, 22237801 and 3 more
- NODAL: ExTRI2 (1 up, 1 down); PMID 24370825, 21419113
- MIR26A1 (microRNA 26a-1): ExTRI2; PMID 24594795
- RORC: ExTRI2; PMID 26194464
- ICAM1 (intercellular adhesion molecule 1): ExTRI2 (2 up, 2 down); PMID 30363688, 33786633, 20231525, 20980457
- CLDN3: GEREDB; PMID 19597490
- CCL2: ExTRI2, CytReg, GEREDB (12 up, 8 down); PMID 14752027, 19406748, 16750572, 18007025, 30363688, 23640575, 19501197, 22237801 and 3 more
- LHB: ExTRI2, NTNU Curated (0 up, 2 down); PMID 20149866
- CAT: ExTRI2; PMID 36521562
- DES: ExTRI2; PMID 31119954
- IL1A: ExTRI2 (1 up, 1 down); PMID 34679187, 30363688
- CITED1: ExTRI2; PMID 31317231
- CCL24: ExTRI2; PMID 18616786
- CEBPB: ExTRI2 (1 up, 1 down); PMID 35643386, 14754879
- HGF: ExTRI2, NTNU Curated (3 up, 1 down); PMID 20852387, 30536302
- CXCL6: ExTRI2 (0 up, 2 down); PMID 18616786
- MMP8: ExTRI2; PMID 30686120
- TFEB: ExTRI2 (0 up, 2 down); PMID 33043774, 37413899
- SELENOP: TFactS, NTNU Curated; PMID 11733012, 11568450
- E2F3 (E2F transcription factor 3): ExTRI2 (0 up, 2 down); PMID 34987651
- SLC5A5: ExTRI2, TFactS, NTNU Curated (0 up, 3 down); PMID 14623893, 34840979
- SDC1: ExTRI2 (1 up, 1 down); PMID 31115505, 34671356
- BCL2: ExTRI2, SIGNOR, NTNU Curated (5 up, 12 down); PMID 16766264, 11906909, 22904681, 22232600, 37600712, 28110342, 27110775, 26666823 and 5 more
- MGAT3 (beta-1,4-mannosyl-glycoprotein 4-beta-N-acetylglucosaminyltransferase): ExTRI2 (0 up, 2 down); PMID 28245423
- TIAM1: ExTRI2 (1 up, 1 down); PMID 28609201
- ATP6V0D2: ExTRI2; PMID 35874167
- MEF2C: ExTRI2, GEREDB (1 up, 1 down); PMID 15044954, 32130571
- ID1: ExTRI2, NTNU Curated (4 up, 4 down); PMID 19079362, 19798702, 29632840, 33990575, 12718878
- ETV4: ExTRI2; PMID 22610349
- SMAD2: ExTRI2 (5 up, 5 down); PMID 21743024, 21385936, 9688538, 32404006, 9501027, 15630024, 31694906, 18268325 and 2 more
- BCL2L1: ExTRI2 (0 up, 2 down); PMID 12076717, 19119184
- CFTR (CF transmembrane conductance regulator): ExTRI2 (1 up, 2 down); PMID 28874823, 35896532, 25268501
- EMILIN1: ExTRI2; PMID 35275699
- MSTN: ExTRI2, NTNU Curated (1 up, 6 down); PMID 16885393, 24498167, 21502976, 24438338, 22535746, 19357233, 36091368
- PPARA: ExTRI2 (1 up, 1 down); PMID 31092129, 34938805
- CDH1: ExTRI2, GEREDB, NTNU Curated (2 up, 20 down); PMID 19597490, 21798735, 24424784, 22020340, 24709776, 24338442, 26238425, 30779601 and 12 more
- RASAL1 (RAS protein activator like 1): ExTRI2; PMID 38113862
- THBS1: ExTRI2 (2 up, 2 down); PMID 32179057, 36008860, 35339636, 35463747
- DCTN6: ExTRI2 (1 up, 1 down); PMID 25832460, 28378496
- PPP1R3G: ExTRI2, GOA; PMID 28467929
- VEGFC: ExTRI2 (1 up, 1 down); PMID 31409309, 28445620, 31739210
- CIITA: ExTRI2, GEREDB (0 up, 2 down); PMID 11418665
- SLC11A2 (solute carrier family 11 member 2): ExTRI2; PMID 30659096
- SOCS3: ExTRI2; PMID 24298014
- IRS1: ExTRI2 (0 up, 4 down); PMID 28414818, 24451368
- SPRY4: ExTRI2; PMID 29300379
- RING1: ExTRI2; PMID 24438338
- EOMES: ExTRI2 (0 up, 2 down); PMID 24127404, 21600798
- BECN1: ExTRI2 (1 up, 1 down); PMID 34285225, 37790613
- CSN2: ExTRI2, GEREDB, NTNU Curated (0 up, 5 down); PMID 18024957, 18335503
- RPS6KA2: ExTRI2; PMID 38008756
- GATA3: ExTRI2 (0 up, 4 down); PMID 26219259, 18071588, 23045614
- SNX9: ExTRI2; PMID 33049375
- LEP: GEREDB, NTNU Curated (1 up, 1 down); PMID 12524424
- CX3CR1: ExTRI2; PMID 29234059
- SHBG: ExTRI2; PMID 35762039
- RUNX2: ExTRI2, NTNU Curated (3 up, 18 down); PMID 11331591, 21612856, 24436304, 17111301, 15150273, 15990875, 37140770, 16001330 and 6 more
- TLR7: ExTRI2 (0 up, 2 down); PMID 27456065
- CLDN5: ExTRI2; PMID 26006017
- TERT: ExTRI2, TRRUST, TFactS, GEREDB, NTNU Curated, DoRothEA_A (0 up, 28 down); PMID 20842112, 16785237, 17881189, 19193721, 16205635, 16474430, 17934056, 26784546 and 1 more
- MYC: ExTRI2, TRRUST, SIGNOR, NTNU Curated, DoRothEA_A (2 up, 33 down); PMID 17132729, 11689553, 14993291, 15930298, 16205635, 20516082, 17114344, 25238097 and 14 more
- NR4A1: ExTRI2 (0 up, 2 down); PMID 25140527
- TGFB3: ExTRI2, NTNU Curated (2 up, 1 down); PMID 16891311, 30728776, 29227539
- SMN1: NTNU Curated (0 up, 2 down); PMID 20123992, 21965288
- IL1B (interleukin 1 beta): ExTRI2, GEREDB (6 up, 5 down); PMID 16371439, 32442521, 29438662, 18616786, 25878593, 20231525, 22237801
- FGF21: ExTRI2; PMID 31317231
- JUNB: ExTRI2 (1 up, 1 down); PMID 29629343
- MIR1293: ExTRI2; PMID 30820195
- CCN1: TFactS, GEREDB (1 up, 1 down); PMID 16616811, 15955090
- WT1: ExTRI2; PMID 31150422
- NGF: ExTRI2; PMID 36139373
- RIF1: ExTRI2 (0 up, 3 down); PMID 25569105
- MYOD1: ExTRI2 (2 up, 4 down); PMID 12244043, 26151859, 29224337, 11711431
- RBP2: ExTRI2 (1 up, 1 down); PMID 25974964
- PPARD: ExTRI2, GEREDB, NTNU Curated (0 up, 7 down); PMID 15470497, 23449528
- MYOG: ExTRI2, GEREDB; PMID 18753451, 20471380, 15044954
- PDGFRA (platelet derived growth factor receptor alpha): ExTRI2; PMID 28045076
- CDK4: ExTRI2; PMID 15322169, 21520178
- RGN: ExTRI2 (1 up, 6 down); PMID 24304543, 19001783
- MIR29A: ExTRI2; PMID 27273381
- STAT1: ExTRI2; PMID 28622443
- GSC: ExTRI2, NTNU Curated (1 up, 2 down); PMID 9702197, 27705785
- CYP17A1: ExTRI2, TRRUST, TFactS, GEREDB, NTNU Curated, DoRothEA_A (0 up, 10 down); PMID 17786540
- TLR4: ExTRI2 (0 up, 2 down); PMID 15004187, 23665022
- MUC5AC: ExTRI2 (1 up, 2 down); PMID 33510050, 14570593
- SKIL: ExTRI2 (0 up, 4 down); PMID 16314499, 12957830, 20093492, 11741538
- VEGFB: ExTRI2; PMID 38026443
- CCL3: ExTRI2 (2 up, 3 down); PMID 18616786, 19501197, 23694929
- IL4: ExTRI2 (0 up, 3 down); PMID 26219259, 18071588
- KRT8: ExTRI2; PMID 18942075
- NRP2: ExTRI2 (1 up, 1 down); PMID 32306814
- FXYD3: ExTRI2; PMID 21372379
- ABCC1: ExTRI2; PMID 17003472
- NLRP3: ExTRI2 (1 up, 1 down); PMID 31326388, 31947892
- KHDRBS1: ExTRI2; PMID 37790613
- IFNB1: ExTRI2, GEREDB, NTNU Curated (6 up, 1 down); PMID 14729983, 34897916
- IL17A: ExTRI2, GEREDB (0 up, 3 down); PMID 18804287, 26194464, 18616786
- CXCL13: ExTRI2; PMID 29526821
- PTGS2: ExTRI2 (6 up, 5 down); PMID 25544576, 28553282, 28054666, 28454287, 31961707, 30363688, 33151304, 25825445
- IFNG: ExTRI2, CytReg, NTNU Curated (4 up, 8 down); PMID 16713975, 18768831, 26219259, 28262747
- CDC25A: ExTRI2, SIGNOR (0 up, 5 down); PMID 22740686, 15798217
- PTK2B: ExTRI2; PMID 15048128
- NFE2L2: ExTRI2; PMID 38072040
- STAR: ExTRI2, NTNU Curated (0 up, 13 down); PMID 9918804, 37801702, 26393302, 25140399, 35183204, 26001835
- KAT8: ExTRI2; PMID 34285225
- PPARGC1A: ExTRI2 (2 up, 9 down); PMID 31922310, 25648888, 25934839, 31447676, 21723505, 24002653, 34938805, 27760772 and 1 more
- POMC: ExTRI2 (2 up, 2 down); PMID 29524699
- ASIC3: ExTRI2, GEREDB, NTNU Curated (0 up, 9 down); PMID 18466073
- MMP3: ExTRI2; PMID 30686120
- TBX21: ExTRI2, GEREDB (1 up, 2 down); PMID 18768831, 26219259
- GCLC: TFactS; PMID 15629866
- CNR2: ExTRI2 (0 up, 2 down); PMID 29789558
- TET1: ExTRI2 (0 up, 2 down); PMID 32210722
- PFKFB3: ExTRI2 (1 up, 1 down); PMID 36425763, 28834297
- TIMP2: ExTRI2 (1 up, 2 down); PMID 34242618, 24374174, 33614911, 14761603, 28656271
- UCP1: ExTRI2; PMID 31317231
- NDRG1: ExTRI2; PMID 35995622
- PRDX6: ExTRI2; PMID 19553668
- EGLN1: ExTRI2; PMID 23088526
- DEPTOR: ExTRI2 (0 up, 2 down); PMID 23362262
- OCLN: GEREDB; PMID 19597490
- KL: ExTRI2; PMID 27760772
- PTX3: ExTRI2 (0 up, 2 down); PMID 31185247
- BAX: ExTRI2, GEREDB (3 up, 3 down); PMID 11906909, 16603637, 27452523, 31966049, 27224286
- MYH11: ExTRI2 (1 up, 1 down); PMID 32404006, 24718260
- PROM1 (prominin 1): ExTRI2; PMID 38201651
- ACSBG1: ExTRI2; PMID 36551177
- SELENBP1: ExTRI2; PMID 24304543
- HHEX (hematopoietically expressed homeobox): ExTRI2; PMID 31792183
- CEBPD (CCAAT enhancer binding protein delta): ExTRI2 (0 up, 2 down); PMID 14754879, 36045134
- SIRT1: ExTRI2, NTNU Curated (6 up, 2 down); PMID 23161884, 22610349, 27924068
- DCSTAMP: ExTRI2; PMID 35874167
- NEDD9: ExTRI2; PMID 11118211, 29899023, 12957830, 15051726, 15144564
- MIR200A: ExTRI2; PMID 33122398
- ATG7: ExTRI2; PMID 34285225
- NOS2: ExTRI2, GEREDB, NTNU Curated (6 up, 13 down); PMID 14754879, 20607716, 22331441, 24332550, 24293629, 23782924, 25675838, 11726399 and 1 more
- MSX2: ExTRI2; PMID 16227596
- CCNA2: ExTRI2 (1 up, 1 down); PMID 26884454, 16140969
- MIR140: ExTRI2 (0 up, 3 down); PMID 24257415, 37679986, 27895151, 31077718, 30988156, 23967091, 31773685
- S100A4: ExTRI2 (1 up, 1 down); PMID 28721450, 20581097
- ALPP: ExTRI2; PMID 30368846
- CXCL8: ExTRI2 (2 up, 1 down); PMID 30363688, 29085059
- DMP1: ExTRI2, TFactS (1 up, 1 down); PMID 12489180, 30368846
- PTTG1: ExTRI2; PMID 24627133
- MTOR: ExTRI2 (3 up, 2 down); PMID 29278652, 24441193, 24002653, 27894619
- MMP12: ExTRI2 (0 up, 4 down); PMID 10825169, 10973958, 25985281
- CGB5: ExTRI2 (0 up, 2 down); PMID 37480123, 31863152

Targets with no sign in the literature, given a positive sign by the database's default rules (98):
- ACVR2B (activin A receptor type 2B): ExTRI2; PMID 29224337
- ADAMTSL2 (ADAMTS like 2): ExTRI2; PMID 33288795
- AGTR1 (angiotensin II receptor type 1): GEREDB; PMID 17601799
- ALPL (alkaline phosphatase, biomineralization associated): ExTRI2; PMID 37140770
- ANKH (ANKH inorganic pyrophosphate transport regulator): ExTRI2; PMID 17111301
- APOB (apolipoprotein B): ExTRI2; PMID 12177061
- APOE (apolipoprotein E): ExTRI2; PMID 37253165
- ATF4 (activating transcription factor 4): ExTRI2; PMID 31922310
- B3GALT4 (beta-1,3-galactosyltransferase 4): ExTRI2; PMID 25384497
- BBC3 (BCL2 binding component 3): ExTRI2, NTNU Curated; PMID 23243310
- BCAR1 (BCAR1 scaffold protein, Cas family member): ExTRI2; PMID 11118211
- BIRC5 (baculoviral IAP repeat containing 5): GEREDB; PMID 18504435
- BSG (basigin (Ok blood group)): ExTRI2; PMID 26559755
- BTRC (beta-transducin repeat containing E3 ubiquitin protein ligase): TFactS
- BUB1 (BUB1 mitotic checkpoint serine/threonine kinase): ExTRI2; PMID 34820170
- CD163 (CD163 molecule): ExTRI2; PMID 15136587
- CD52 (CD52 molecule): ExTRI2; PMID 33705353
- CDKN1C (cyclin dependent kinase inhibitor 1C): ExTRI2; PMID 11152674
- CER1 (cerberus 1, DAN family BMP antagonist): ExTRI2; PMID 16596263
- CITED2 (Cbp/p300 interacting transactivator with ED-rich tail 2): ExTRI2; PMID 27907012
- CXADR (CXADR cell adhesion molecule): ExTRI2; PMID 37087550
- CXCL12 (C-X-C motif chemokine ligand 12): ExTRI2; PMID 29126441
- CYP26B1 (cytochrome P450 family 26 subfamily B member 1): ExTRI2; PMID 26083127
- CYP3A7 (cytochrome P450 family 3 subfamily A member 7): ExTRI2; PMID 27236156
- DBN1 (drebrin 1): ExTRI2; PMID 27422367
- DSG4 (desmoglein 4): NTNU Curated; PMID 18692037
- E2F2 (E2F transcription factor 2): ExTRI2, NTNU Curated; PMID 16055503
- EPB41L5 (erythrocyte membrane protein band 4.1 like 5): ExTRI2; PMID 30814110
- EPX (eosinophil peroxidase): TFactS
- FANCD2 (FA complementation group D2): ExTRI2; PMID 28114741
- FBLN5 (fibulin 5): ExTRI2, NTNU Curated; PMID 16837650
- FERMT1 (FERM domain containing kindlin 1): ExTRI2; PMID 21949838
- FMOD (fibromodulin): ExTRI2; PMID 33288795, 16123076
- GADD45A (growth arrest and DNA damage inducible alpha): ExTRI2; PMID 26816051
- HHIP (hedgehog interacting protein): ExTRI2; PMID 34326372
- HNF4A (hepatocyte nuclear factor 4 alpha): TFactS
- HOXB1 (homeobox B1): GEREDB; PMID 19580801
- HSPG2 (heparan sulfate proteoglycan 2): ExTRI2; PMID 8265615, 24700612
- IHH (Indian hedgehog signaling molecule): ExTRI2; PMID 27741240
- IL27 (interleukin 27): ExTRI2; PMID 37756334
- IL4R (interleukin 4 receptor): ExTRI2; PMID 25534817
- IL5 (interleukin 5): ExTRI2, NTNU Curated; PMID 11790301
- IRF2BPL (interferon regulatory factor 2 binding protein like): ExTRI2; PMID 22128021
- ITGAM (integrin subunit alpha M): ExTRI2; PMID 25236373
- KIF2C (kinesin family member 2C): ExTRI2; PMID 34820170
- LASP1 (LIM and SH3 protein 1): ExTRI2; PMID 33074595
- LEF1 (lymphoid enhancer binding factor 1): TFactS
- LGALS1 (galectin 1): ExTRI2; PMID 16900348
- LGMN (legumain): ExTRI2; PMID 31521890
- LINC00472 (long independently transcribed non-coding RNA 472): ExTRI2; PMID 34326372
- LINC01186 (long independently transcribed non-coding RNA 1186): ExTRI2; PMID 28119085
- LPL (lipoprotein lipase): ExTRI2; PMID 22705205
- LTBP4 (latent transforming growth factor beta binding protein 4): ExTRI2, TRRUST, NTNU Curated; PMID 23741501
- MALAT1 (metastasis associated lung adenocarcinoma transcript 1): ExTRI2; PMID 34326372
- MAPK1 (mitogen-activated protein kinase 1): ExTRI2; PMID 17624738, 18704116
- MEF2D (myocyte enhancer factor 2D): ExTRI2; PMID 27422367
- MEN1 (menin 1): ExTRI2; PMID 29565463
- MIR154 (microRNA 154): ExTRI2; PMID 23043088
- MIR17HG (miR-17-92a-1 cluster host gene): ExTRI2; PMID 24378993
- MIR216A (microRNA 216a): ExTRI2; PMID 33786633
- MIRLET7D (microRNA let-7d): ExTRI2, NTNU Curated; PMID 20395557
- MIRLET7I (microRNA let-7i): ExTRI2; PMID 36091385
- MLIP (muscular LMNA interacting protein): ExTRI2; PMID 15066998
- MS4A6A (membrane spanning 4-domains A6A): ExTRI2; PMID 37253165
- MUC2 (mucin 2, oligomeric mucus/gel-forming): ExTRI2; PMID 17951506
- NFKBIA (NFKB inhibitor alpha): ExTRI2; PMID 8265615
- NLRC5 (NLR family CARD domain containing 5): ExTRI2; PMID 25820389
- OLFM2 (olfactomedin 2): ExTRI2; PMID 21949838
- OMD (osteomodulin): ExTRI2; PMID 16970923
- OSR2 (odd-skipped related transciption factor 2): NTNU Curated; PMID 22542937
- OVOL1 (ovo like transcriptional repressor 1): ExTRI2; PMID 18268325
- PAGR1 (PAXIP1 associated glutamate rich protein 1): ExTRI2; PMID 23996929
- PAX2 (paired box 2): ExTRI2; PMID 29928489
- PLOD3 (procollagen-lysine,2-oxoglutarate 5-dioxygenase 3): ExTRI2; PMID 32190155
- POR (cytochrome p450 oxidoreductase): HTRI, TRRUST, DoRothEA_A; PMID 21393444
- POSTN (periostin): ExTRI2; PMID 33574910
- POU4F1 (POU class 4 homeobox 1): ExTRI2; PMID 32788346
- PRKAB1 (protein kinase AMP-activated non-catalytic subunit beta 1): ExTRI2; PMID 28069811
- PRKACA (protein kinase cAMP-activated catalytic subunit alpha): ExTRI2; PMID 23690627
- PSMB5 (proteasome 20S subunit beta 5): ExTRI2; PMID 28807746
- PTPA (protein phosphatase 2 phosphatase activator): ExTRI2; PMID 28069811
- SGK1 (serum/glucocorticoid regulated kinase 1): ExTRI2; PMID 35287185
- SKI (SKI proto-oncogene): ExTRI2; PMID 26451157
- SMARCA4 (SWI/SNF related BAF chromatin remodeling complex subunit ATPase 4): ExTRI2; PMID 8265615
- SNCA (synuclein alpha): ExTRI2; PMID 21995845
- SOX5 (SRY-box transcription factor 5): ExTRI2; PMID 29123266
- SPI1 (Spi-1 proto-oncogene): ExTRI2; PMID 37253165
- SPTBN1 (spectrin beta, non-erythrocytic 1): ExTRI2; PMID 15566516
- SRC (SRC proto-oncogene, non-receptor tyrosine kinase): ExTRI2; PMID 29042082
- TGFBR3 (transforming growth factor beta receptor 3): ExTRI2; PMID 12399463, 36551177
- TMEM119 (transmembrane protein 119): ExTRI2; PMID 21239498
- TNFAIP6 (TNF alpha induced protein 6): ExTRI2; PMID 21949838
- TNNC1 (troponin C1, slow skeletal and cardiac type): TFactS
- TOMM40 (translocase of outer mitochondrial membrane 40): ExTRI2; PMID 37253165
- TRIB2 (tribbles pseudokinase 2): ExTRI2; PMID 28005074
- UMOD (uromodulin): ExTRI2; PMID 24594405
- WNT9A (Wnt family member 9A): ExTRI2; PMID 28320972
- YAP1 (Yes1 associated transcriptional regulator): ExTRI2; PMID 23349840
